Reaction: a (C18)-phytoceramide + 2 a reduced b-type cytochrome + O2 = 2 an oxidized b-type cytochrome + a (4R,8E)-4-hydroxysphingenine ceramide + 2 H2O
Not balanced or not checked.

The same reaction in each source database:
- MetaCyc: a (C18)-phytoceramide + dioxygen + 2 a ferrocytochrome b5 + 2 H+ => an (8E)-4-hydroxysphing-8-enine ceramide + 2 a ferricytochrome b5 + 2 H2O

Names: ceramide II desaturase; sphingolipid 8-(E/Z)-desaturase
EC numbers: 1.14.19.29 (sphingolipid 8-(E/Z)-desaturase)
Source identifiers: MetaCyc RXN-7798
MetaNetX MNXR122039
